nicotine degradation IV
Source: HumanCyc, through Pathway Commons. Organism: Homo sapiens.
These relations were computed from reaction records, so a cited paper may support only one of the underlying steps.

Relations between its molecules:
- coumarin affects CYP2A6 [PMID 8627511, 8937855, 9103523, 9316878, 16035375, 16945988 and 1 more].
- raloxifene(1+) affects AOX1 [PMID 14709625].
- AOX1 catalyses a step that precedes the step catalysed by CYP2A6 [PMID 43154, 2362266, 3557628, 8079500, 8627511, 10409404 and 4 more]; CYP2G1P, CYP2S1, CYP2U1, CYP4X1 [PMID 43154, 2362266, 3557628, 8079500, 10409404, 11050152 and 2 more]; UGT1A4, UGT2B11 [PMID 43154, 11050152, 12433823, 14570768, 14709625].
- CYP2A6 catalyses a step that precedes the step catalysed by AOX1 [PMID 43154, 3806608, 8937855, 11050152, 14709625].
- Each of CYP2G1P, CYP2S1, CYP2U1, CYP4X1 catalyses a step that precedes the step catalysed by AOX1 [PMID 43154, 3806608, 11050152, 14709625].
- N-[(2R,3R,4R,5S,6R)-5-[(2S,3R,4R,5S,6R)-3-Acetamido-5-[(2S,3S,4S,5R,6R)-6-[[(2S,3S,4S,5S,6R)-3-[(2S,3R,4R,5S,6R)-3-acetamido-4,5-dihydroxy-6-(hydroxymethyl)oxan-2-yl]oxy-4,5-dihydroxy-6-(hydroxymethyl)oxan-2-yl]oxymethyl]-4-[(2R,3S,4S,5S,6R)-3-[(2S,3R,4R,5S,6R)-3-acetamido-5-[(2S,3R,4S,5S,6R)-3,5-dihydroxy-6-(hydroxymethyl)-4-[(2R,3R,4S,5R,6R)-3,4,5-trihydroxy-6-(hydroxymethyl)oxan-2-yl]oxyoxan-2-yl]oxy-4-hydroxy-6-(hydroxymethyl)oxan-2-yl]oxy-4,5-dihydroxy-6-(hydroxymethyl)oxan-2-yl]oxy-3,5-dihydroxyoxan-2-yl]oxy-4-hydroxy-6-(hydroxymethyl)oxan-2-yl]oxy-2,4-dihydroxy-6-[[(2R,3S,4R,5S,6S)-3,4,5-trihydroxy-6-methyloxan-2-yl]oxymethyl]oxan-3-yl]acetamide is consumed under control of AOX1 [PMID 43154, 11050152, 14709625].
- UDP-alpha-D-glucuronate(3-) is consumed under control of UGT1A4 [PMID 1339448, 1634050, 1898728, 2229315, 2627761, 3082969 and 23 more]; UGT2B11 [PMID 1339448, 1352209, 2229315, 2249376, 2627761, 3090812 and 19 more].
- (S)-nicotinium(1+) is consumed under control of CYP2A6 [PMID 3806608, 8937855, 11050152, 15734728]; CYP2G1P, CYP2S1, CYP2U1, CYP4X1 [PMID 3806608, 11050152]; FMO2, FMO3, FMO4, FMO5, FMO6P [PMID 1446003, 8117928]; UGT1A4, UGT2B11 [PMID 12433823].
- acceptor is used to produce (S)-nornicotine(1+), formaldehyde [PMID 423207, 1976062, 8301571, 15734728]; hydrogen donor [PMID 423207, 1976062, 8301571, 14004224, 14257634, 15734728]; Norcotinine [PMID 14004224, 14257634, 15734728].
- N-[(2R,3R,4R,5S,6R)-5-[(2S,3R,4R,5S,6R)-3-Acetamido-5-[(2S,3S,4S,5R,6R)-6-[[(2S,3S,4S,5S,6R)-3-[(2S,3R,4R,5S,6R)-3-acetamido-4,5-dihydroxy-6-(hydroxymethyl)oxan-2-yl]oxy-4,5-dihydroxy-6-(hydroxymethyl)oxan-2-yl]oxymethyl]-4-[(2R,3S,4S,5S,6R)-3-[(2S,3R,4R,5S,6R)-3-acetamido-5-[(2S,3R,4S,5S,6R)-3,5-dihydroxy-6-(hydroxymethyl)-4-[(2R,3R,4S,5R,6R)-3,4,5-trihydroxy-6-(hydroxymethyl)oxan-2-yl]oxyoxan-2-yl]oxy-4-hydroxy-6-(hydroxymethyl)oxan-2-yl]oxy-4,5-dihydroxy-6-(hydroxymethyl)oxan-2-yl]oxy-3,5-dihydroxyoxan-2-yl]oxy-4-hydroxy-6-(hydroxymethyl)oxan-2-yl]oxy-2,4-dihydroxy-6-[[(2R,3S,4R,5S,6S)-3,4,5-trihydroxy-6-methyloxan-2-yl]oxymethyl]oxan-3-yl]acetamide is used to produce (-)-cotinine, hydrogen peroxide [PMID 43154, 11050152].
- 4-Oxo-4-(3-pyridyl)-butanamide is used to produce 4-oxo-4-(pyridin-3-yl)butanoate [PMID 14257634, 15734728].
- 2'-Hydroxynicotine is used to produce pseudooxynicotinium(1+) [PMID 11050152].
- hydrogen donor is used to produce acceptor [PMID 3107223, 3931955, 6406469, 9378846, 10027795, 11050152 and 4 more]; gamma-Hydroxy-3-pyridinebutanoate [PMID 10027795, 11050152, 14257634].
- 4-(3-Pyridyl)-3-butenoic acid is used to produce acceptor [PMID 14257634, 15734728].
- (S)-nornicotine(1+) is used to produce Norcotinine, hydrogen donor [PMID 14004224, 14257634, 15734728].
- UDP-alpha-D-glucuronate(3-) is used to produce UDP(3-) [PMID 1339448, 1352209, 1503811, 2229315, 2249376, 2627761 and 65 more]; (S)-nicotinium N-alpha-D-glucosiduronate [PMID 12433823, 14570768, 15135306].
- (S)-nicotinium(1+) is used to produce trans-(S)-nicotine N(1')-oxide [PMID 1446003, 8117928]; N-[(2R,3R,4R,5S,6R)-5-[(2S,3R,4R,5S,6R)-3-Acetamido-5-[(2S,3S,4S,5R,6R)-6-[[(2S,3S,4S,5S,6R)-3-[(2S,3R,4R,5S,6R)-3-acetamido-4,5-dihydroxy-6-(hydroxymethyl)oxan-2-yl]oxy-4,5-dihydroxy-6-(hydroxymethyl)oxan-2-yl]oxymethyl]-4-[(2R,3S,4S,5S,6R)-3-[(2S,3R,4R,5S,6R)-3-acetamido-5-[(2S,3R,4S,5S,6R)-3,5-dihydroxy-6-(hydroxymethyl)-4-[(2R,3R,4S,5R,6R)-3,4,5-trihydroxy-6-(hydroxymethyl)oxan-2-yl]oxyoxan-2-yl]oxy-4-hydroxy-6-(hydroxymethyl)oxan-2-yl]oxy-4,5-dihydroxy-6-(hydroxymethyl)oxan-2-yl]oxy-3,5-dihydroxyoxan-2-yl]oxy-4-hydroxy-6-(hydroxymethyl)oxan-2-yl]oxy-2,4-dihydroxy-6-[[(2R,3S,4R,5S,6S)-3,4,5-trihydroxy-6-methyloxan-2-yl]oxymethyl]oxan-3-yl]acetamide [PMID 3806608, 11050152]; (S)-nornicotine(1+), formaldehyde, hydrogen donor [PMID 423207, 1976062, 8301571, 15734728]; 2'-Hydroxynicotine [PMID 11050152]; (S)-nicotinium N-alpha-D-glucosiduronate, UDP(3-) [PMID 12433823].
- pseudooxynicotinium(1+) is used to produce 4-oxo-4-(pyridin-3-yl)butanal, methylammonium.
- 4-oxo-4-(pyridin-3-yl)butanal is used to produce 4-oxo-4-(pyridin-3-yl)butanoate.
- 4-oxo-4-(pyridin-3-yl)butanoate is used to produce acceptor, gamma-Hydroxy-3-pyridinebutanoate [PMID 10027795, 11050152, 14257634].
- gamma-Hydroxy-3-pyridinebutanoate is used to produce 4-(3-Pyridyl)-3-butenoic acid [PMID 11050152, 14257634, 15734728].
- Norcotinine is used to produce 4-Oxo-4-(3-pyridyl)-butanamide [PMID 14257634, 15734728].
- AOX1 controls production of hydrogen peroxide [PMID 43154, 6380540, 11050152, 11306106, 14709625, 22279051]; (-)-cotinine [PMID 43154, 11050152, 14709625].
- CYP2A6 controls production of N-[(2R,3R,4R,5S,6R)-5-[(2S,3R,4R,5S,6R)-3-Acetamido-5-[(2S,3S,4S,5R,6R)-6-[[(2S,3S,4S,5S,6R)-3-[(2S,3R,4R,5S,6R)-3-acetamido-4,5-dihydroxy-6-(hydroxymethyl)oxan-2-yl]oxy-4,5-dihydroxy-6-(hydroxymethyl)oxan-2-yl]oxymethyl]-4-[(2R,3S,4S,5S,6R)-3-[(2S,3R,4R,5S,6R)-3-acetamido-5-[(2S,3R,4S,5S,6R)-3,5-dihydroxy-6-(hydroxymethyl)-4-[(2R,3R,4S,5R,6R)-3,4,5-trihydroxy-6-(hydroxymethyl)oxan-2-yl]oxyoxan-2-yl]oxy-4-hydroxy-6-(hydroxymethyl)oxan-2-yl]oxy-4,5-dihydroxy-6-(hydroxymethyl)oxan-2-yl]oxy-3,5-dihydroxyoxan-2-yl]oxy-4-hydroxy-6-(hydroxymethyl)oxan-2-yl]oxy-2,4-dihydroxy-6-[[(2R,3S,4R,5S,6S)-3,4,5-trihydroxy-6-methyloxan-2-yl]oxymethyl]oxan-3-yl]acetamide [PMID 3806608, 8937855, 11050152]; 2'-Hydroxynicotine [PMID 11050152, 15734728].
- Each of CYP2G1P, CYP2S1, CYP2U1, CYP4X1 controls production of N-[(2R,3R,4R,5S,6R)-5-[(2S,3R,4R,5S,6R)-3-Acetamido-5-[(2S,3S,4S,5R,6R)-6-[[(2S,3S,4S,5S,6R)-3-[(2S,3R,4R,5S,6R)-3-acetamido-4,5-dihydroxy-6-(hydroxymethyl)oxan-2-yl]oxy-4,5-dihydroxy-6-(hydroxymethyl)oxan-2-yl]oxymethyl]-4-[(2R,3S,4S,5S,6R)-3-[(2S,3R,4R,5S,6R)-3-acetamido-5-[(2S,3R,4S,5S,6R)-3,5-dihydroxy-6-(hydroxymethyl)-4-[(2R,3R,4S,5R,6R)-3,4,5-trihydroxy-6-(hydroxymethyl)oxan-2-yl]oxyoxan-2-yl]oxy-4-hydroxy-6-(hydroxymethyl)oxan-2-yl]oxy-4,5-dihydroxy-6-(hydroxymethyl)oxan-2-yl]oxy-3,5-dihydroxyoxan-2-yl]oxy-4-hydroxy-6-(hydroxymethyl)oxan-2-yl]oxy-2,4-dihydroxy-6-[[(2R,3S,4R,5S,6S)-3,4,5-trihydroxy-6-methyloxan-2-yl]oxymethyl]oxan-3-yl]acetamide [PMID 3806608, 11050152]; 2'-Hydroxynicotine [PMID 11050152].
- Each of FMO2, FMO3, FMO4, FMO5, FMO6P controls production of trans-(S)-nicotine N(1')-oxide [PMID 1446003, 8117928].
- UGT1A4 controls production of UDP(3-) [PMID 1339448, 1898728, 2229315, 2627761, 3090812, 3988241 and 14 more]; (S)-nicotinium N-alpha-D-glucosiduronate [PMID 12433823, 14570768, 15135306].
- UGT2B11 controls production of UDP(3-) [PMID 1339448, 1352209, 2229315, 2249376, 2627761, 3090812 and 17 more]; (S)-nicotinium N-alpha-D-glucosiduronate [PMID 12433823].
- acceptor reacts with (S)-nornicotine(1+) [PMID 14004224, 14257634, 15734728]; (S)-nicotinium(1+) [PMID 423207, 1976062, 8301571, 15734728].
- hydrogen donor reacts with 4-(3-Pyridyl)-3-butenoic acid [PMID 14257634, 15734728]; 4-oxo-4-(pyridin-3-yl)butanoate [PMID 10027795, 11050152, 14257634].
- UDP-alpha-D-glucuronate(3-) reacts with (S)-nicotinium(1+) [PMID 12433823].

Genes (13): AOX1, CYP2A6, CYP2G1P, CYP2S1, CYP2U1, CYP4X1, FMO2, FMO3, FMO4, FMO5, FMO6P, UGT1A4, UGT2B11
Small molecules (23): (-)-cotinine; (S)-nicotinium N-alpha-D-glucosiduronate; (S)-nicotinium(1+); (S)-nornicotine(1+); 2'-Hydroxynicotine; 4-(3-Pyridyl)-3-butenoic acid; 4-Oxo-4-(3-pyridyl)-butanamide; 4-oxo-4-(pyridin-3-yl)butanal; 4-oxo-4-(pyridin-3-yl)butanoate; N-[(2R,3R,4R,5S,6R)-5-[(2S,3R,4R,5S,6R)-3-Acetamido-5-[(2S,3S,4S,5R,6R)-6-[[(2S,3S,4S,5S,6R)-3-[(2S,3R,4R,5S,6R)-3-acetamido-4,5-dihydroxy-6-(hydroxymethyl)oxan-2-yl]oxy-4,5-dihydroxy-6-(hydroxymethyl)oxan-2-yl]oxymethyl]-4-[(2R,3S,4S,5S,6R)-3-[(2S,3R,4R,5S,6R)-3-acetamido-5-[(2S,3R,4S,5S,6R)-3,5-dihydroxy-6-(hydroxymethyl)-4-[(2R,3R,4S,5R,6R)-3,4,5-trihydroxy-6-(hydroxymethyl)oxan-2-yl]oxyoxan-2-yl]oxy-4-hydroxy-6-(hydroxymethyl)oxan-2-yl]oxy-4,5-dihydroxy-6-(hydroxymethyl)oxan-2-yl]oxy-3,5-dihydroxyoxan-2-yl]oxy-4-hydroxy-6-(hydroxymethyl)oxan-2-yl]oxy-2,4-dihydroxy-6-[[(2R,3S,4R,5S,6S)-3,4,5-trihydroxy-6-methyloxan-2-yl]oxymethyl]oxan-3-yl]acetamide; Norcotinine; UDP(3-); UDP-alpha-D-glucuronate(3-); acceptor; coumarin; formaldehyde; gamma-Hydroxy-3-pyridinebutanoate; hydrogen donor; hydrogen peroxide; methylammonium; pseudooxynicotinium(1+); raloxifene(1+); trans-(S)-nicotine N(1')-oxide